25S rRNA (adenine2142-N1)-methyltransferase
KEGG ortholog K18849
Symbol: BMT2
EC: 2.1.1.286

Functional classification:
KEGG Orthology (KO) > Brite Hierarchies > Protein families: genetic information processing > Ribosome biogenesis
Enzymes > 2. Transferases > 2.1  Transferring one-carbon groups > 2.1.1  Methyltransferases > 2.1.1.286  25S rRNA (adenine2142-N1)-methyltransferase
Ribosome biogenesis > Eukaryotic type > Other ribosome biogenesis factors

Genes in model organisms:
Homo sapiens (human): SAMTOR
Mus musculus (house mouse): Samtor
Drosophila melanogaster (fruit fly): Samtor
Saccharomyces cerevisiae (budding yeast): BMT2
Rattus norvegicus (rat): Samtor
Danio rerio (zebrafish): samtor
Schizosaccharomyces pombe (fission yeast): bmt2

References:
Sharma S et al. Identification of a novel methyltransferase, Bmt2, responsible for the N-1-methyl-adenosine base modification of 25S rRNA in Saccharomyces cerevisiae. Nucleic Acids Res 41:5428-43 (2013) doi:10.1093/nar/gkt195
